Possible Homo sapiens genes, matched automatically to the figure's text: GPAT3, GPAT2, GPAT4, LPA, AGPAT1, AGPAT2, AGPAT4, AGPAT5, AGPAT3, PC, DGAT1, DGAT2
Possible Mus musculus genes, matched automatically to the figure's text: Gpat3, Gpat2, Gpat4, Agpat1, Agpat2, Agpat4, Agpat5, Agpat3, Ps, pc, Dgat1, Dgat2, Tag

Caption: Glycerol phosphate pathway for de novo triacylglycerol (TAG) and glycerophospholipid synthesis. GPAT, glycerol-3-phosphate acyltransferase; LPA, lysophosphatidic acid; AGPAT, 1-acylglycerol-3-phosphate acyltransferase; PI, phosphatidylinositol; PG, phosphatidylglycerol; CL, cardiolipin; PA, phosphatidic acid; PC, phosphatidylcholine; PE, phosphatidylethanolamine; PS, phosphatidylserine; DAG, diacylglycerol; DGAT, diacylglycerol acyltransferase.
Paper: Biochemistry, physiology, and genetics of GPAT, AGPAT, and lipin enzymes in triglyceride synthesis. Kazuharu Takeuchi, et al. Am J Physiol Endocrinol Metab. 2009 Jun;296(6):E1195-E1209. PMC2692402, F1
Pathway figure: Glycerol phosphate pathway for de novo triacylglycerol (TAG) and glycerophospholipid synthesis
